A drug

## Properties
- Formula: C19H22N2OS. C4H4O4
- Exact mass: 442.1562
- Mol weight: 442.53

## Efficacy
- Sedative (veterinary)
- Sedative [veterinary]

## Targets
- DRD2
- DRD1

## Pathways of the targets
- Neuroactive ligand-receptor interaction (hsa04080)

## Interactions
- Drug interaction

## Class
- Neuropsychiatric agent
- DG03200 Antipsychotic agent
- DG01905 Phenothiazine antipsychotics

The drug described above: Acepromazine maleate (USP)
KEGG drug D02604

## Comment
- Phenothiazine derivative
- ATC code:

## Cross-references
- CAS:
- 3598-37-6
- PubChem:
- LigandBox:
- NIKKAJI:
